Automatic matches of the figure's words to Homo sapiens gene names (unchecked): MCL1, FADD, BAX, BID, XIAP

Caption: Intrinsic and extrinsic apoptotic signalling pathways and points of therapeutic intervention. Apoptosis can be initiated by signals originating from either the plasma membrane via death receptor ligation (extrinsic pathway) or at the mitochondria (intrinsic pathway). Stimulation of the extrinsic pathway by tumor necrosis factor (TNF)-related apoptosis-inducing ligand (TRAIL) results in TRAIL receptor (TRAIL-R) aggregation and formation of the death-inducing signaling complex (DISC), in which pro-caspase 8 becomes activated and initiates apoptosis by direct cleavage of downstream effector caspases. The addition of either agonistic TRAIL-R1/R2 antibodies or recombinant human TRAIL (rhTRAIL) has been used to trigger the extrinsic pathway for therapy. The intrinsic pathway is regulated by the B cell lymphoma (BCL)-2 family of proteins, which regulate pore formation in the outer mitochondrial membrane and release of apoptogenic factors, such as cytochrome c or second mitochondria-derived activator of caspase (SMAC) from the mitochondria. The release of cytochrome c into the cytosol triggers caspase-9 activation through the formation of the cytochrome c/Apaf-1/caspase-9-containing apoptosome complex. SMAC promotes caspase activation through neutralising the inhibitory effect of integrin-associated proteins (IAPs). The intrinsic pathway has been targeted for therapy either by blocking the inhibitory action of the pro-survival BCL-2 family proteins with BH3 mimetics or by inhibiting the anti-apoptotic action of IAPs with SMAC mimetics. The extrinsic and intrinsic pathways are interconnected, for example, by BID, a BH3 domain-containing protein of the BCL-2 family, which, upon cleavage by caspase-8, triggers intrinsic apoptosis, thereby further amplifying the signal from the extrinsic pathway. Reproduced with the approval of the authors: Fox; MacFarlane. “Targeting cell death signalling in cancer; minimising “Collateral damage”.” Br. J. Cancer. 2016, 115, 5–11, doi:10.1038/bjc.2016.111. Review. PMID: 27140313. Licensed under the Creative Commons Attribution 4.0 Inernational License (http://creativecommons.org/licenses/by/4.0/) (Reference [] in the text).
Paper: Realizing the Clinical Potential of Immunogenic Cell Death in Cancer Chemotherapy and Radiotherapy. Bernardo L. Rapoport, et al. Int J Mol Sci. 2019 Feb;20(4):959. PMC6412296, Figure 1
Pathway figure: Intrinsic and extrinsic apoptotic signalling pathways and points of therapeutic intervention
